Organism: Homo sapiens
Source: CollecTRI2
Regulator class: candidate transcription cofactor
Content: signed links from curated resources and from text mining of abstracts (ExTRI2); counts in brackets are statements of an increase or a decrease

Activated targets (26):
- TRAF2 (TNF receptor associated factor 2): ExTRI2; PMID 34841684
- BMPR2 (bone morphogenetic protein receptor type 2): ExTRI2; PMID 28588028
- MYOCD (myocardin): ExTRI2 (2 up, 0 down); PMID 37615725, 37090651
- COL1A1 (collagen type I alpha 1 chain): ExTRI2; PMID 35939202
- EZH2 (enhancer of zeste 2 polycomb repressive complex 2 subunit): ExTRI2 (3 up, 0 down); PMID 31693890, 35668081, 36191822
- MNAT1 (MNAT1 component of CDK activating kinase): ExTRI2 (3 up, 0 down); PMID 37232506
- EVI2A (ecotropic viral integration site 2A): ExTRI2; PMID 37812330
- SERPINE1 (serpin family E member 1): ExTRI2; PMID 35759739
- EGFL7 (EGF like domain multiple 7): ExTRI2; PMID 35503397
- CDKN2A (cyclin dependent kinase inhibitor 2A): ExTRI2 (2 up, 0 down); PMID 36585926
- SMAD3 (SMAD family member 3): ExTRI2 (2 up, 0 down); PMID 37121971, 34143514
- GLS (glutaminase): ExTRI2; PMID 36611819
- STAT3 (signal transducer and activator of transcription 3): ExTRI2 (2 up, 0 down); PMID 34143514, 29487338
- FUT4 (fucosyltransferase 4): ExTRI2; PMID 32342276
- CDKN1A (cyclin dependent kinase inhibitor 1A): ExTRI2 (2 up, 0 down); PMID 31106145, 36585926
- MYC (MYC proto-oncogene, bHLH transcription factor): ExTRI2 (2 up, 0 down); PMID 36611819
- MEX3A (mex-3 RNA binding family member A): ExTRI2 (3 up, 0 down); PMID 35637161
- APOC1 (apolipoprotein C1): ExTRI2 (3 up, 0 down); PMID 37478669
- TMPRSS2 (transmembrane serine protease 2): ExTRI2 (3 up, 0 down); PMID 35455942
- AKT1 (AKT serine/threonine kinase 1): ExTRI2; PMID 34143514
- RPS7 (ribosomal protein S7): ExTRI2; PMID 33935284
- MCAM (melanoma cell adhesion molecule): ExTRI2 (4 up, 0 down); PMID 35553018
- TACC2 (transforming acidic coiled-coil containing protein 2): ExTRI2 (2 up, 0 down); PMID 18065756
- FN1 (fibronectin 1): ExTRI2 (2 up, 0 down); PMID 35759739
- CCNE1 (cyclin E1): ExTRI2; PMID 36411681
- ACTG2 (actin gamma 2, smooth muscle): ExTRI2 (2 up, 0 down); PMID 35759739

Repressed targets (10):
- ABCB1 (ATP binding cassette subfamily B member 1): ExTRI2 (1 up, 1 down); PMID 31040701, 31754403
- APC2 (APC regulator of Wnt signaling pathway 2): ExTRI2 (0 up, 3 down); PMID 32266106
- BAX (BCL2 associated X, apoptosis regulator): ExTRI2; PMID 31106145, 25014164
- CDX2 (caudal type homeobox 2): ExTRI2 (0 up, 2 down); PMID 35637161
- IL6 (interleukin 6): ExTRI2 (0 up, 3 down); PMID 25583990, 29718165
- RUNX2 (RUNX family transcription factor 2): ExTRI2; PMID 36191822
- SETD7 (SET domain containing 7, histone lysine methyltransferase): ExTRI2; PMID 28187429
- TET1 (tet methylcytosine dioxygenase 1): ExTRI2; PMID 35668081
- TNF (tumor necrosis factor): ExTRI2 (0 up, 2 down); PMID 32277055, 25583990, 29718165
- TP53 (tumor protein p53): ExTRI2 (0 up, 3 down); PMID 21738746, 17108971, 36411681, 28002961, 25825497, 31069954, 21880715

Targets with no sign in the literature, given a positive sign by the database's default rules (32):
- AHNAK2 (AHNAK nucleoprotein 2): ExTRI2; PMID 26750096
- ALK (ALK receptor tyrosine kinase): ExTRI2; PMID 28370702
- BCAR3 (BCAR3 adaptor protein, NSP family member): ExTRI2; PMID 37790557
- BGLAP (bone gamma-carboxyglutamate protein): ExTRI2; PMID 36191822
- CCAR2 (cell cycle and apoptosis regulator 2): ExTRI2; PMID 27163177
- CCL2 (C-C motif chemokine ligand 2): ExTRI2; PMID 28113136
- EEF2 (eukaryotic translation elongation factor 2): ExTRI2; PMID 27163177
- EOMES (eomesodermin): ExTRI2; PMID 31348575
- ESR1 (estrogen receptor 1): ExTRI2; PMID 24101509, 30190324
- GADD45A (growth arrest and DNA damage inducible alpha): ExTRI2; PMID 31106145
- GSC (goosecoid homeobox): ExTRI2; PMID 31348575
- HSP90AA1 (heat shock protein 90 alpha family class A member 1): ExTRI2; PMID 22028380, 22241783
- HSP90AB1 (heat shock protein 90 alpha family class B member 1): ExTRI2; PMID 24880080
- IBSP (integrin binding sialoprotein): ExTRI2; PMID 36191822
- IFT20 (intraflagellar transport 20): ExTRI2; PMID 33127671
- LINC01605 (long independently transcribed non-coding RNA 1605): ExTRI2; PMID 34544413
- MAPKAPK3 (MAPK activated protein kinase 3): ExTRI2; PMID 26988419
- MAPT (microtubule associated protein tau): ExTRI2; PMID 27163177
- MIXL1 (Mix paired-like homeobox): ExTRI2; PMID 31348575
- NCOA3 (nuclear receptor coactivator 3): ExTRI2; PMID 27163177
- NOS2 (nitric oxide synthase 2): ExTRI2; PMID 32277055
- PTEN (phosphatase and tensin homolog): ExTRI2; PMID 25925379
- PTPN13 (protein tyrosine phosphatase non-receptor type 13): ExTRI2; PMID 29487338, 28604386
- RB1 (RB transcriptional corepressor 1): ExTRI2; PMID 22787429
- RIPK1 (receptor interacting serine/threonine kinase 1): ExTRI2; PMID 35022391
- SP7 (Sp7 transcription factor): ExTRI2; PMID 36191822
- SPP1 (secreted phosphoprotein 1): ExTRI2; PMID 36191822
- STUB1 (STIP1 homology and U-box containing protein 1): ExTRI2; PMID 27163177
- TBX1 (T-box transcription factor 1): ExTRI2; PMID 31348575
- TGFB1 (transforming growth factor beta 1): ExTRI2; PMID 35759739
- UTP14A (UTP14A small subunit processome component): ExTRI2; PMID 27163177
- XRCC6 (X-ray repair cross complementing 6): ExTRI2; PMID 37315132

Regulator: SMYD2 (SET and MYND domain containing 2)
